Organism: Homo sapiens

Regulation collected from pathway and interaction resources:
- ATM (Serine-protein kinase ATM) acts on [this gene product] [SPIKE; PMID 17525332]
- Signalling regulators without a cited paper, each acts on [this gene product]: CDK2 [HPRD, PhosphoSite, iPTMnet, phosphoELM]
- Phosphorylation at Ser528 by CDK2 [HPRD, PhosphoSite, phosphoELM]

Intercellular roles and location: intracellular, transmembrane, transmembrane predicted

Target: ANKLE2
Identifier: Q86XL3
Protein name: Ankyrin repeat and LEM domain-containing protein 2